Relations of Homo sapiens RNF227 in Comparative Toxicogenomics Database, through Pathway Commons

RNF227 is affected by Arsenic [PMID 32525701]; Lactic Acid [PMID 30851411]; Licochalcone B [PMID 33647349]; benzo[a]pyrene [PMID 27901495]; bisphenol A [PMID 30816183, 31715268, 34947998]; methylisothiazolinone [PMID 31629900]; niclosamide [PMID 36318118]; sodium arsenite [PMID 34032870]; sunitinib [PMID 31533062]; temozolomide [PMID 31758290]; thapsigargin [PMID 29453283]; tunicamycin [PMID 29453283].